MNXR105647: Y+LAT2 Utilized transport

Reaction: Na(+) (MNXM27) [side 1] + L-homoserine (MNXM353) [side 2] + L-glutamine (MNXM37) [side 1] = Na(+) (MNXM27) [side 2] + L-homoserine (MNXM353) [side 1] + L-glutamine (MNXM37) [side 2]
Mass and charge balanced. Transport between compartments.

The same reaction in each source database:
- BiGG r1715 (Y+LAT2 Utilized transport): L-Glutamine [cytosol] + Sodium [cytosol] + L-Homoserine [extracellular] = L-Homoserine [cytosol] + L-Glutamine [extracellular] + Sodium [extracellular]
- VMH r1715: Sodium [extracellular] + L-glutamine [extracellular] + L-homoserine [cytosol] => Sodium [cytosol] + L-glutamine [cytosol] + L-homoserine [extracellular]
